Pathway figure: Hedgehog pathway inhibition in advanced basal cell carcinoma: latest evidence and clinical usefulness
Paper: Hedgehog pathway inhibition in advanced basal cell carcinoma: latest evidence and clinical usefulness. Sirunya Silapunt, et al. Ther Adv Med Oncol. 2016 Sep;8(5):375-382. PMC4981290, Figure 1

Caption: When Hh signaling ligand is present and binds to the 12 transmembrane protein PTCH1, the 7 membrane spanning receptor SMO is no longer inhibited via PTCH1-mediated inhibition and allows transcription factor Gli1 to enter the cell nucleus, stimulating cell division and tumorigenesis. Both vismodegib and sonidegib bind SMO and inhibit the Hh pathway reactivation.Hh, Hedgehog; PTCH1, Patched-1 mutation; SMO, Smoothened mutation.
